benefin
Homo sapiens, Comparative Toxicogenomics Database, MeSH C005947

Benefin results in increased activity of protein:
- NR1I2 (PMID 20143881)
